Cytoplasmic ribosomal proteins
Mus musculus pathway, WikiPathways WP163
Classified as: ribosome biogenesis pathway

The contents of this pathway represents the ribosomal proteins involved in translation.

Interactions:
- Rps6ka1:Rps6ka2:Rps6ka3:Rps6kb2 complex -> Small (40S) Subunit (Rps18:Rps3:Rps2:Rps5:Rps16:Rps3a (Rps3a1):Rps12:Rps26:Rps4x:Rps6:Rps7:Rps8:Rps11:Rps15:Rps28:Rps29:Fau:Rps10:S9e:Rps13:Rps14:Lamr1 (Rpsa):Rps15a:Rps17:Rps24:Rps19:Rps20:Rps21:Rps23:Rps25:Rps27:Rps27a complex)

Also drawn, without a connecting line: Large (60S) Subunit (Rpl3:Rpl9:Rpl10a:Arbp (Rplp0):Rplp1:Rpl13a:Rpl27a:Rpl5:Rpl7:Rpl6:Rpl7a:Rpl10:Rpl13:Rpl19:Rpl21:Rpl22:Rpl28:Rpl29:Rpl32:Rpl32-ps (Rpl32-ps1):Rpl35a:Rpl36:Rpl8:Rpl26:Rpl30:Rpl37a:Rpl41:Rpl36a:Rplp2:Rpl12:Rpl15:Rpl17:Rpl11:Rpl18:Rpl18a:Rpl23a:Rpl24:Rpl27:Rpl31:1100001I22Rik (Rpl34):Rpl35:Rpl37:Rpl38:Rpl4:Rpl39:L40e:L14e complex)

Genes and proteins (80): Rps18, Rpl3, Rpl9, Rpl10a, Rplp0, Rplp1, Rpl13a, Rpl27a, Rpl5, Rpl7, Rpl6, Rpl7a, Rpl10, Rpl13, Rpl19, Rpl21, Rpl22, Rpl28, Rpl29, Rpl32, Rpl32-ps1, Rpl35a, Rpl36, Rps3, Rps2, Rps5, Rps16, Rps3a1, Rps12, Rps26, Rpl8, Rpl26, Rpl30, Rpl37a, Rpl41, Rpl36a, Rps4x, Rps6, Rps7, Rps8, Rps11, Rps15, Rps28, Rps29, Fau, Rplp2, Rpl12, Rpl15, Rpl17, Rpl11, Rpl18, Rpl18a, Rpl23a, Rpl24, Rpl27, Rpl31, Rpl34, Rpl35, Rpl37, Rpl38, Rpl4, Rpl39, Rps10, Rps13, Rps14, Rpsa, Rps15a, Rps17, Rps24, Rps19, Rps20, Rps21, Rps23, Rps25, Rps27, Rps27a, Rps6ka1, Rps6ka2, Rps6ka3, Rps6kb2

Notes on components:
- Rplp1: E. coli L7/L12
- Rps3a (Rps3a1): No E. coli homologue
- Rps12: No E. coli homologue
- Rps26: No E. coli homologue
- Rps4x: No E. coli homologue
- Rps6: No E. coli homologue
- Rps7: No E. coli homologue
- Rps8: No E. coli homologue
- Rps28: No E. coli homologue
- Fau: No E. coli homologue
- Rpl4: Based on InterPro, PROSITE, and Pfam assignment.
- L40e: the human and rat genes are known, but not mouse
- S9e: E. coli S4, the human and rat genes are known, but not mouse.
- Rps24: No E. coli homologue
- Rps20: E. coli S10, SwissProt has added mouse to this entry.
- Rps21: No E. coli homologue
- Rps23: E. coli S12, SwissProt has added mouse to this entry.
- Rps25: No E. coli homologue, SwissProt has added mouse to this entry.
- Rps27: No E. coli homologue
- L14e: No ID for mouse yet, human ID is RL14 HUMAN in SwissProt.